# Ras GTPase-activating protein 4
KEGG ortholog K17630
Symbol: RASA4, CAPRI

## Pathways
Ras signaling pathway (map04014)

## Genes in model organisms
Homo sapiens (human): RASA4B, RASA4
Mus musculus (house mouse): Rasa4
Rattus norvegicus (rat): Rasa4
Danio rerio (zebrafish): rasa4

## Cross-references
GO: 0005096

## References
Lockyer PJ et al. CAPRI regulates Ca(2+)-dependent inactivation of the Ras-MAPK pathway. Curr Biol 11:981-6 (2001) doi:10.1016/s0960-9822(01)00261-5
Kupzig S et al. Studying the spatial and temporal regulation of Ras GTPase-activating proteins. Methods Enzymol 407:64-82 (2006) doi:10.1016/S0076-6879(05)07007-2
